Organisms with evidence: Mycosarcoma maydis, Streptomyces maritimus, Rhodotorula glutinis, Arabidopsis thaliana, Hypericum calycinum, Petunia x hybrida, Aromatoleum aromaticum EbN1, Aromatoleum evansii, Rhodopseudomonas palustris, Rhodopseudomonas palustris CGA009, Thauera aromatica, Clarkia breweri, Actinidia chinensis
Source: MetaCyc
The source copy stores no step order; order and directions below are inferred from shared metabolites.

Steps:
1. L-phenylalanine => cinnamate + ammonium (EC 4.3.1.25, 4.3.1.24)
   enzyme: phenylalanine ammonia lyase [Ustilago maydis], encoded by PAL1 (UMAG_00078); cofactors: 3,5-dihydro-5-methylidene-4H-imidazol-4-one
   enzyme: phenylalanine ammonia lyase [Streptomyces maritimus], encoded by encP (Q9KHJ9); cofactors: 3,5-dihydro-5-methylidene-4H-imidazol-4-one
   enzyme: phenylalanine ammonia lyase, gene not recorded; cofactors: 3,5-dihydro-5-methylidene-4H-imidazol-4-one
   enzyme: phenylalanine ammonia-lyase [Rhodotorula glutinis], encoded by PAL (Q2VMT1); cofactors: 3,5-dihydro-5-methylidene-4H-imidazol-4-one
   enzyme: phenylalanine ammonia lyase [Arabidopsis thaliana], encoded by PAL1
2. cinnamate + coenzyme A + ATP => cinnamoyl-CoA + AMP + diphosphate (EC 6.2.1.-)
   enzyme: cinnamate:CoA ligase [Hypericum calycinum], encoded by CNL (J9ZU73); activated by K+, Mg2+; inhibited by Cu2+; located in peroxisome
   enzyme: cinnamate:CoA ligase [Streptomyces maritimus], encoded by encH (Q9KHL1)
   enzyme: trans-cinnamate:CoA ligase [Petunia x hybrida], encoded by CNL (I3PB36); located in peroxisome
   enzyme: cinnamate:CoA ligase, gene not recorded
3. cinnamoyl-CoA + H2O <=> 3-hydroxy-3-phenylpropanoyl-CoA (EC 4.2.1.17)
   enzyme: cinnamoyl-CoA hydratase, gene not recorded
   enzyme: cinnamoyl-CoA hydratase [Streptomyces maritimus], encoded by encI (Q9KHL0)
4. 3-hydroxy-3-phenylpropanoyl-CoA + NAD+ => 3-oxo-3-phenylpropanoyl-CoA + NADH + H+ (EC 1.1.1.35)
   enzyme: (S)-3-hydroxy-3-phenylpropanoyl-CoA dehydrogenase, gene not recorded
5. 3-oxo-3-phenylpropanoyl-CoA + coenzyme A => benzoyl-CoA + acetyl-CoA (EC 2.3.1.16)
   enzyme: 3-oxo-3-phenylpropionyl-CoA thiolase, gene not recorded (protein 3-ketoacyl-CoA thiolase)
   enzyme: 3-keto-acyl-CoA-thiolase [Aromatoleum aromaticum], encoded by fadA (Q5P5K2)
   enzyme: 3-oxo-3-phenylpropionyl-CoA thiolase [Streptomyces maritimus], encoded by encJ (Q9KHK9)
   enzyme: 3-keto-acyl-CoA-thiolase [Petunia x hybrida], encoded by KAT1; located in peroxisome
6. benzoyl-CoA + H2O => H+ + benzoate + coenzyme A
   enzyme: benzoyl-coA thioesterase [Azoarcus evansii], encoded by orf1 (Q84HI6)
   enzyme: benzoyl-CoA hydrolase [Arabidopsis thaliana], encoded by DHNAT2 (At5g48950); located in peroxisome
   follows step 7
7. benzoate + coenzyme A + ATP => benzoyl-CoA + diphosphate + AMP (EC 6.2.1.25)
   enzyme: benzoate-CoA ligase [Arabidopsis thaliana], encoded by AT1G65880 (At1g65880)
   enzyme: benzoate-CoA ligase [Azoarcus evansii], encoded by bzda (Q8VUF1), GI:23664434 (Q84HI0)
   enzyme: benzoate-CoA ligase, gene not recorded
   enzyme: benzoate-CoA ligase [Rhodopseudomonas palustris], encoded by badA (Q59760); cofactors: Mg2+; inhibited by benzoyl-CoA; located in cytosol
   enzyme: benzoate-CoA ligase [Rhodopseudomonas palustris], encoded by hbaA (RPA0669)
   enzyme: benzoate-CoA ligase [Thauera aromatica], encoded by bcla (Q8GQN9)
   enzyme: benzoate-CoA ligase, gene not recorded; cofactors: Mn2+, Mg2+
8. benzoyl-CoA + benzyl alcohol => benzylbenzoate + coenzyme A (EC 2.3.1.196)
   enzyme: benzoyl-CoA:benzyl alcohol benzoyltransferase, gene not recorded (protein benzoyl-CoA:alcohol benzoyltransferase)
   enzyme: benzoyl-coenzyme A:benzyl alcohol benzoyltransferase, gene not recorded; inhibited by Zn2+, Ca2+, Co2+, Mg2+, Cu2+
   enzyme: benzoyl-coenzyme A:benzyl alcohol benzoyltransferase [Clarkia breweri], encoded by BEBT
   enzyme: benzoyl-coenzyme A:benzyl alcohol benzoyltransferase [Petunia x hybrida], encoded by BPBT
   enzyme: benzoyl-coenzyme A:benzyl alcohol benzoyltransferase [Actinidia chinensis], encoded by AT16
   follows step 5
9. H+ + benzoate + benzyl alcohol <=> benzylbenzoate + H2O
   no enzyme is linked to this step in the database
   follows step 6

Genes (20): PAL1, encP, PAL, CNL, encH, encI, fadA, encJ, KAT1, orf1, DHNAT2, AT1G65880, bzda, badA, GI:23664434, hbaA, bcla, BEBT, BPBT, AT16

This is the pathway benzoate biosynthesis I (CoA-dependent, β-oxidative)

Identifier: PWY-6443
Synonyms: benzoate biosynthesis I (CoA-dependent, β-oxidative); benzoic acid biosynthesis
Pathway class: Benzoate Biosynthesis
Sub-pathways: cinnamoyl-CoA biosynthesis
Linked pathways: L-phenylalanine -> L-phenylalanine biosynthesis II
Expected taxonomic range: Embryophyta
